angiopoietin-related protein 7
KEGG ortholog K25358
Symbol: ANGPTL7

Functional classification
- KEGG Orthology (KO) > Not Included in Pathway or Brite > Unclassified: signaling and cellular processes > Signaling proteins

Genes in model organisms
- Homo sapiens (human): ANGPTL7
- Mus musculus (house mouse): Angptl7
- Rattus norvegicus (rat): Angptl7
- Danio rerio (zebrafish): angptl7

References
- Comes N et al. Evidence for a role of angiopoietin-like 7 (ANGPTL7) in extracellular matrix formation of the human trabecular meshwork: implications for glaucoma. Genes Cells 16:243-59 (2011) PMID:21199193
